Caption: Green arrows indicate activating phosphorylation or gene induction events, while red bars indicate inhibition of various processes. Created with BioRender.com
Paper: H-NOX proteins in the virulence of pathogenic bacteria. Cameron Lee-Lopez, et al. Biosci Rep. 2022 Jan 28;42(1):BSR20212014. PMC8738867, F3
Pathway figure: H-NOX signaling pathway in V. parahaemolyticus
